KIF1C
Organism: Homo sapiens

Complexes listed under this subunit:
KIF1C x2, HOOK3 x2 [PDB; PDB:9ko8]